MNXR191439: nitrobenzene nitroreductase

Reaction: a nitroaromatic compound (MNXM1136496) + 2 NADPH (MNXM738702) = a hydroxylaminoaromatic compound (MNXM1566441) + 2 NADP(+) (MNXM5) + H2O (WATER)
Not balanced or not checked.
EC numbers: 1.7.1.16 (nitrobenzene nitroreductase)

The same reaction in each source database:
- MetaCyc R303-RXN: a hydroxylaminoaromatic compound + 2 NADP+ + H2O <= a nitroaromatic compound + 2 NADPH + 2 H+
